Organism: Bacillus subtilis 168
Source: BsubCyc 2.6

Reaction steps:
1. 2-(2-carboxy-4-methylthiazol-5-yl)ethyl phosphate + 4-amino-2-methyl-5-diphosphomethylpyrimidine + 2 H+ => thiamin phosphate + CO2 + diphosphate (EC 2.5.1.3)
   enzyme: thiamin-phosphate diphosphorylase, encoded by thiE (BSU38290); evidence: experimental, PMID 15292217
2. thiamin phosphate + ATP => thiamin diphosphate + ADP (EC 2.7.4.16)
   enzyme: thiamine-monophosphate kinase, encoded by thiL (BSU05900); evidence: experimental, PMID 16291685

Genes (2): thiE, thiL

The pathway described above is: thiamin diphosphate biosynthesis II (Bacillus)

Identifier: PWY-6893
Synonyms: vitamin B1 biosynthesis II
Pathway class: Thiamine Biosynthesis
Part of: superpathway of thiamin diphosphate biosynthesis II
Linked pathways: 2-(2-carboxy-4-methylthiazol-5-yl)ethyl phosphate -> thiazole biosynthesis II (Bacillus); 4-amino-2-methyl-5-diphosphomethylpyrimidine -> 4-amino-2-methyl-5-diphosphomethylpyrimidine biosynthesis; thiamin -> salvage
Evidence: computational, experimental

Summary:
General Background

Thiamin, also known as vitamin B1, is known to play a fundamental role in energy metabolism. Its discovery followed from the original early research on the anti-beriberi factor found in rice bran. Beriberi, a neurological disease, was particularly prevalent in Asia, where the refining of rice resulted in the removal of the thiamin-containing husk. The anti-beriberi substance was crystallized from rice polishings by Jansen and Donath in 1926. The structure and synthesis of thiamin were reported by Williams. The compound was named thiamine when it was believed to be an amine. When it became clear that it is not an amine, the 'e' was dropped, and the name was changed to thiamin [PMID 16550223].

Thiamin biosynthesis in bacteria is composed of the separate formation of the pyrimidine and thiazole moieties, which are subsequently coupled to form thiamin phosphate (see thiamin diphosphate biosynthesis II (Bacillus)).

About This Pathway

This pathway describes the last part of the thiamin biosynthesis pathway - the coupling of the two moieties of thiamin, forming thiamin phosphate, and its phosphorylation to the biologically active form, thiamin diphosphate. 

Although it is not absolutely clear at this time, it is possible that the key enzyme of the pathway, thiamine phosphate synthase, acts in vivo on different substrates in different organisms. This pathway describes the process as documented in Bacillus subtilis.
